Caption: FR/NIR may contribute to increase choroidal perfusion and activation of the TGFβ/Smad pathway to improve sclera hypoxia, inhibiting fibroblast transdifferentiation
Paper: Light Signaling and Myopia Development: A Review. Pengbo Zhang, et al. Ophthalmol Ther. 2022 Jun;11(3):939-957. PMC9114237, F3
Pathway figure: Light Signaling and Myopia Development: A Review
